MNXR156227: CDP-ethanolamine: diacylglycerol ethanolamine phosphotransferase (16:1(9Z)/18:1(9Z))

Reaction: 1,2-Diacyl-sn-glycerol(16:1(9Z)/18:1(9Z)) + CDP-ethanolamine = Phosphatidylethanolamine(16:1(9Z)/18:1(9Z)) + CMP
Not balanced or not checked.

The same reaction in each source database:
- BiGG ETHAPT_HDE_OLE_c (CDP-ethanolamine: diacylglycerol ethanolamine phosphotransferase (16:1(9Z)/18:1(9Z))): CMP C9H12N3O8P + H+ + Phosphatidylethanolamine(16:1(9Z)/18:1(9Z)) = CDPethanolamine C11H19N4O11P2 + 1,2-Diacyl-sn-glycerol(16:1(9Z)/18:1(9Z))
